FAM149A (Homo sapiens): relations recorded in Comparative Toxicogenomics Database
This database curates links between chemicals and genes. Its gene-to-gene pairs are inferred by rule, often only because both genes are linked to the same chemical, so the cited papers may not show a direct effect.

FAM149A has its expression controlled by NOG [PMID 27188386]; PPARA [PMID 19710929]; TGFB1 [PMID 30165855].
FAM149A is affected by 17beta-estradiol [PMID 19619570, 30165855]; 2,3,7,8-tetrachlorodibenzodioxine [PMID 19619570, 21215274]; Arsenic [PMID 25304211]; N(alpha)-methyl-L-tryptophan [PMID 31054353]; N-methyl-4-phenylpyridinium [PMID 24810058]; Selenium [PMID 19244175]; Silver [PMID 28959546]; Vitamin E [PMID 19244175]; acrylamide [PMID 32763439]; aflatoxin B1 [PMID 19770486, 27153756]; benzo[a]pyrene [PMID 27901495]; butanal [PMID 26079696]; carbamazepine [PMID 25979313]; cisplatin [PMID 27392435]; cyclosporin A [PMID 20106945, 27989131]; decabromodiphenyl ether [PMID 24834073]; dorsomorphin [PMID 27188386]; entinostat [PMID 27188386]; ethyl methanesulfonate [PMID 23649840]; isotretinoin [PMID 20436886]; mercury dibromide [PMID 26272509, 27188386]; methyl methanesulfonate [PMID 23649840]; methylmercury chloride [PMID 28001369]; nickel atom [PMID 24768652, 25583101]; p-chloromercuribenzoic acid [PMID 26272509, 27188386].
FAM149A is affected by panobinostat [PMID 26272509, 27188386]; paracetamol [PMID 21420995, 33387578]; pentanal [PMID 26079696]; pirinixic acid [PMID 19710929]; rotenone [PMID 29955902]; silicon dioxide [PMID 25895662]; sunitinib [PMID 31533062]; testosterone enanthate [PMID 17440010]; thimerosal [PMID 27188386]; trichostatin A [PMID 24935251, 26272509, 27188386]; valproic acid [PMID 23179753, 24935251, 25979313, 27188386, 28001369, 29154799]; vorinostat [PMID 26272509, 27188386].